# Acetyl-CoA + 2 Malonyl-CoA <=> Triacetate lactone + 3 CoA + 2 CO2
KEGG reaction R06510

## Equation
Acetyl-CoA + 2 Malonyl-CoA <=> Triacetate lactone + 3 CoA + 2 CO2

## Compounds
- CoA (C00010, C21H36N7O16P3S)
- CO2 (C00011, CO2)
- Acetyl-CoA (C00024, C23H38N7O17P3S)
- Malonyl-CoA (C00083, C24H38N7O19P3S)
- Triacetate lactone (C02752, C6H6O3)

## Substrate-product pairs
- CoA / Acetyl-CoA (RC00004)
- CoA / Malonyl-CoA (RC00004)

## Comment
- 2-Pyrone synthase
